MNXR119604: reaction in the MetaNetX namespace

Reaction: (E)-dec-3-en-2-one (MNXM117398) + H(+) (MNXM1) + pyruvate (MNXM23) = CO2 (MNXM13) + (S)-3-hexanylhexane-2,5-dione (MNXM148574)
Mass and charge balanced.
Compounds:
- (E)-dec-3-en-2-one (MNXM117398; metacycM:CPD-16996), C10H18O, charge 0, SMILES CCCCCC/C=C/C(C)=O
- H(+) (MNXM1; mnx:PROTON), H, charge 1, SMILES [H+]
- pyruvate (MNXM23; chebi:15361), C3H3O3, charge -1, SMILES CC(=O)C(=O)[O-]
- CO2 (MNXM13; chebi:16526), CO2, charge 0, SMILES O=C=O
- (S)-3-hexanylhexane-2,5-dione (MNXM148574; metacycM:CPD-17000), C12H22O2, charge 0, SMILES CCCCCC[C@@H](CC(C)=O)C(C)=O
EC numbers: 2.2.1

The same reaction in each source database:
- MetaCyc RXN-15771: pyruvate + (E)-dec-3-en-2-one + H+ = (S)-3-hexanylhexane-2,5-dione + CO2
- ModelSEED rxn45133: Pyruvate + H+ + (E)-dec-3-en-2-one = CO2 + (S)-3-hexanylhexane-2,5-dione
